cypermethrin
Cricetulus griseus, Comparative Toxicogenomics Database, MeSH C017160

Cypermethrin results in increased activity of protein:
- ABCB1 (PMID 17490606)

Interactions in context:
- tetramethylrosamine inhibits the reaction [ABCB1 protein results in increased transport of cypermethrin] (PMID 17490606)
